Caption: Proposed synthesis of L‐phenylalanine (L‐Phe) from glucose and xylose in an engineered P. putida Δgcd (xylABE) strain. Exogenous xylose transporter (blue) and xylose isomerase pathway enzymes (green) are highlighted. Green arrows indicate the exogenously supplemented xylose isomerase pathway. Brown arrows indicate native pentose phosphate pathway reactions. Dotted black arrows indicate native shikimate pathway reactions. Dotted red arrows indicate the glucose dehydrogenase (gcd) deleted reaction. Abbreviations: PQQ, pyrroloquinoline; G6P, D‐glucose‐6‐phosphate; 6PG, 6‐phosphogluconate; KDPG, 2‐dehydro‐3‐deoxyphosphogluconate; G3P, D‐glyceraldehyde 3‐phosphate; FBP, fructose‐1,6‐bisphosphate; F6P, fructose‐6‐phosphate; X5P, xylulose‐5‐phosphate; D‐Ri5P, L‐ribulose‐5‐phosphate; R5P, ribose‐5‐phosphate; S7P, sedoheptulose‐7‐phosphate; E4P, erythrose 4‐phosphate; PEP, phosphoenolpyruvate; DAHP, 3‐deoxy‐D‐arabino‐heptulosonate 7‐phosphate; DHQ, 3‐dehydroquinate; DHS, 3‐dehydroshikimate; SHIK, shikimate; SH3P, shikimate 3‐phosphate; EP5P, 5‐enolpyruvoylshikimate 3‐phosphate; CA, chorismate; PA, prephenate; PP, phenylpyruvate; Glu, glutamate; 2OG, 2‐oxoglutarate; L‐Phe, L‐Phenylalanine.
Paper: Synthesis of aromatic amino acids from 2G lignocellulosic substrates. Patricia Godoy, et al. Microb Biotechnol. 2021 Sep;14(5):1931-1943. PMC8449653, F1
Pathway figure: Synthesis of aromatic amino acids from 2G lignocellulosic substrates
